menadione + NADPH + H(+) = menadiol + NADP(+)
Rhea reaction RHEA:63492

Left side:
- menadione: CHEBI:28869; formula C11H8O2, charge 0; SMILES CC1=CC(=O)c2ccccc2C1=O
- NADPH [NADPH(4−)]: CHEBI:57783; formula C21H26N7O17P3, charge -4; SMILES NC(=O)C1=CN([C@@H]2O[C@H](COP(=O)([O-])OP(=O)([O-])OC[C@H]3O[C@@H](n4cnc5c(N)ncnc54)[C@H](OP(=O)([O-])[O-])[C@@H]3O)[C@@H](O)[C@H]2O)C=CC1
- H(+) [hydron]: CHEBI:15378; formula H, charge 1; SMILES [H+]
Right side:
- menadiol: CHEBI:6746; formula C11H10O2, charge 0; SMILES Cc1cc(O)c2ccccc2c1O
- NADP(+) [NADP(3−)]: CHEBI:58349; formula C21H25N7O17P3, charge -3; SMILES NC(=O)c1ccc[n+]([C@@H]2O[C@H](COP(=O)([O-])OP(=O)([O-])OC[C@H]3O[C@@H](n4cnc5c(N)ncnc54)[C@H](OP(=O)([O-])[O-])[C@@H]3O)[C@@H](O)[C@H]2O)c1
Reaction SMILES (left to right): CC1=CC(=O)C2=C(C=CC=C2)C1=O.NC(=O)C1=CN([C@@H]2O[C@H](COP(=O)([O-])OP(=O)([O-])OC[C@H]3O[C@@H](N4C=NC5=C4N=CN=C5N)[C@H](OP(=O)([O-])[O-])[C@@H]3O)[C@@H](O)[C@H]2O)C=CC1.[H+]>>CC1=CC(O)=C2C=CC=CC2=C1O.NC(=O)C1=CC=C[N+]([C@@H]2O[C@H](COP(=O)([O-])OP(=O)([O-])OC[C@H]3O[C@@H](N4C=NC5=C4N=CN=C5N)[C@H](OP(=O)([O-])[O-])[C@@H]3O)[C@@H](O)[C@H]2O)=C1
Status: approved, chemically balanced.
Gene Ontology function: GO:0008753 NADPH dehydrogenase (quinone) activity
Specific form of: a quinone + NADPH + H(+) = a quinol + NADP(+) (RHEA:46164)

Enzymes curated in Swiss-Prot (10 proteins, 9 organisms):
- Bos taurus (Bovine): AKR1C3, Aldo-keto reductase family 1 member C3 (P05980; physiological direction left-to-right; experimental; PMID:1339268); CBR1, Carbonyl reductase [NADPH] 1 (Q3SZD7; by similarity)
- Escherichia coli (strain K12): mdaB, NADPH:quinone oxidoreductase MdaB (P0AEY5; experimental; PMID:8611590)
- Homo sapiens (Human): CBR1, Carbonyl reductase [NADPH] 1 (P16152; experimental; PMID:15799708, PMID:17344335, PMID:17912391, PMID:18449627, PMID:7005231)
- Mus musculus (Mouse): Cbr1, Carbonyl reductase [NADPH] 1 (P48758; experimental; PMID:33785425)
- Rattus norvegicus (Rat): Cbr1, Carbonyl reductase [NADPH] 1 (P47727; experimental; PMID:7705364, PMID:8198567)
- Sus scrofa (Pig): CBR1, Carbonyl reductase [NADPH] 1 (Q28960; experimental; PMID:1377683, PMID:1597188)
- Macaca fascicularis (Crab-eating macaque) (Cynomolgus monkey): CBR1, Carbonyl reductase [NADPH] 1 (Q8MI29; by similarity)
- Oryctolagus cuniculus (Rabbit): CBR1, Carbonyl reductase [NADPH] 1 (P47844; by similarity)
- Pongo abelii (Sumatran orangutan) (Pongo pygmaeus abelii): CBR1, Carbonyl reductase [NADPH] 1 (Q5RCU5; by similarity)

Literature: PMID:1597188, PMID:17344335, PMID:7005231
